Reaction: H+ + NADPH + 20alpha-Hydroxy-5beta-pregnan-3-one <-> NADP+ + Pregnanediol (SABIO-RK)

Homo sapiens: 3alpha-hydroxysteroid dehydrogenase (A-specific) (EC 1.1.1.213), AKR1C2 (P52895). Source: Structural and functional comparison of two human liver dihydrodiol dehydrogenases associated with 3 alpha-hydroxysteroid dehydrogenase activity (PMID 1554355).
  - 20alpha-Hydroxy-5beta-pregnan-3-one + H+ + NADPH => NADP+ + Pregnanediol; tissue liver; rate law Michaelis-Menten; pH 7.4, 25 °C; concentration(20alpha-Hydroxy-5beta-pregnan-3-one) 5e-06 M, concentration(NADPH) 0.0001 M, kcat 0.007333 s^-1
Homo sapiens: 3alpha-hydroxysteroid 3-dehydrogenase (EC 1.1.1.357).
  - 20alpha-Hydroxy-5beta-pregnan-3-one + H+ + NADPH => Pregnanediol + NADP+; recombinant; pH 7, 25 °C; concentration(NADPH) 0.0001 M, kcat/Km(20alpha-Hydroxy-5beta-pregnan-3-one) 2.833e+04 M^-1 s^-1, kcat 0.03667 s^-1, Km(20alpha-Hydroxy-5beta-pregnan-3-one) 1.3e-06 M
Homo sapiens: 3alpha-hydroxysteroid 3-dehydrogenase (EC 1.1.1.357), AKR1C4 (P17516). Source: Selective and potent inhibitors of human 20alpha-hydroxysteroid dehydrogenase (AKR1C1) that metabolizes neurosteroids derived from progesterone (PMID 12604236).
  - NADPH + 20alpha-Hydroxy-5beta-pregnan-3-one + H+ => NADP+ + Pregnanediol; recombinant; pH 7, 25 °C; kcat/Km(20alpha-Hydroxy-5beta-pregnan-3-one) 1.55e+04 M^-1 s^-1, concentration(NADPH) 0.0001 M, kcat 0.02333 s^-1, Km(20alpha-Hydroxy-5beta-pregnan-3-one) 1.5e-06 M
  - NADP+ + Pregnanediol => NADPH + H+ + 20alpha-Hydroxy-5beta-pregnan-3-one; recombinant; pH 7, 25 °C; kcat/Km(Pregnanediol) 1e+05 M^-1 s^-1, concentration(NADP+) 0.00025 M, Km(Pregnanediol) 2e-07 M, kcat 0.02 s^-1
Homo sapiens: 3alpha-hydroxysteroid 3-dehydrogenase (EC 1.1.1.357), AKR1C3 (P42330). Source: Selective and potent inhibitors of human 20alpha-hydroxysteroid dehydrogenase (AKR1C1) that metabolizes neurosteroids derived from progesterone (PMID 12604236).
  - 20alpha-Hydroxy-5beta-pregnan-3-one + H+ + NADPH => NADP+ + Pregnanediol; recombinant; pH 7, 25 °C; concentration(NADPH) 0.0001 M, kcat/Km(20alpha-Hydroxy-5beta-pregnan-3-one) 2e+04 M^-1 s^-1, kcat 0.01833 s^-1, Km(20alpha-Hydroxy-5beta-pregnan-3-one) 9e-07 M
  - NADP+ + Pregnanediol => H+ + 20alpha-Hydroxy-5beta-pregnan-3-one + NADPH; recombinant; pH 7, 25 °C; Km(Pregnanediol) 2.7e-05 M, concentration(NADP+) 0.00025 M, kcat 0.02833 s^-1, kcat/Km(Pregnanediol) 1000 M^-1 s^-1
Homo sapiens: 3alpha-hydroxysteroid 3-dehydrogenase (EC 1.1.1.357), AKR1C2 (P52895). Source: Selective and potent inhibitors of human 20alpha-hydroxysteroid dehydrogenase (AKR1C1) that metabolizes neurosteroids derived from progesterone (PMID 12604236).
  - 20alpha-Hydroxy-5beta-pregnan-3-one + H+ + NADPH => Pregnanediol + NADP+; recombinant; pH 7, 25 °C; kcat/Km(20alpha-Hydroxy-5beta-pregnan-3-one) 3.667e+04 M^-1 s^-1, concentration(NADPH) 0.0001 M, kcat 0.01083 s^-1, Km(20alpha-Hydroxy-5beta-pregnan-3-one) 3e-07 M
  - Pregnanediol + NADP+ => 20alpha-Hydroxy-5beta-pregnan-3-one + NADPH + H+; recombinant; pH 7, 25 °C; Km(Pregnanediol) 1e-06 M, kcat 0.003667 s^-1, kcat/Km(Pregnanediol) 3667 M^-1 s^-1, concentration(NADP+) 0.00025 M
Homo sapiens: 3alpha-hydroxysteroid 3-dehydrogenase (EC 1.1.1.357), AKR1C1 (Q04828). Source: Selective and potent inhibitors of human 20alpha-hydroxysteroid dehydrogenase (AKR1C1) that metabolizes neurosteroids derived from progesterone (PMID 12604236).
  - NADP+ + Pregnanediol => NADPH + H+ + 20alpha-Hydroxy-5beta-pregnan-3-one; recombinant; pH 7, 25 °C; concentration(NADP+) 0.00025 M, Km(Pregnanediol) 1.5e-06 M, kcat/Km(Pregnanediol) 1.067e+05 M^-1 s^-1, kcat 0.16 s^-1
Homo sapiens: 3alpha-hydroxysteroid dehydrogenase (B-specific) (EC 1.1.1.50), AKR1C4 (P17516). Source: Structural and functional comparison of two human liver dihydrodiol dehydrogenases associated with 3 alpha-hydroxysteroid dehydrogenase activity (PMID 1554355).
  - H+ + NADPH + 20alpha-Hydroxy-5beta-pregnan-3-one => NADP+ + Pregnanediol; tissue liver; rate law Michaelis-Menten; pH 7.4, 25 °C; kcat 0.01 s^-1, Km(20alpha-Hydroxy-5beta-pregnan-3-one) 1.7e-06 M, concentration(NADPH) 0.0001 M
Homo sapiens: trans-1,2-dihydrobenzene-1,2-diol dehydrogenase (EC 1.3.1.20), AKR1C2 (P52895). Source: Sequence of the cDNA of a human dihydrodiol dehydrogenase isoform (AKR1C2) and tissue distribution of its mRNA (PMID 9716498).
  - NADP+ + Pregnanediol => 20alpha-Hydroxy-5beta-pregnan-3-one + NADPH + H+; tissue liver; rate law Michaelis-Menten; recombinant; pH 7.4, 25 °C; concentration(NADP+) 0.00025 M, kcat 0.001667 s^-1, Km(Pregnanediol) 1e-06 M
Mus musculus: 3(or 17)alpha-hydroxysteroid dehydrogenase (EC 1.1.1.209), Akr1c21 (Q91WR5). Source: Characterization of two isoforms of mouse 3(17)alpha-hydroxysteroid dehydrogenases of the aldo-keto reductase family (PMID 15577209).
  - NADP+ + Pregnanediol => NADPH + H+ + 20alpha-Hydroxy-5beta-pregnan-3-one; tissue kidney; rate law Michaelis-Menten; recombinant; pH 7, 25 °C; Km(Pregnanediol) 4e-07 M, kcat 0.1333 s^-1, kcat/Km(Pregnanediol) 3.333e+05 M^-1 s^-1, concentration(NADP+) 0.00025 M
  - Pregnanediol + NADP+ => H+ + NADPH + 20alpha-Hydroxy-5beta-pregnan-3-one; tissue kidney; rate law Michaelis-Menten; recombinant; pH 7, 25 °C; Km(Pregnanediol) 6e-07 M, kcat 0.2167 s^-1, kcat/Km(Pregnanediol) 3.667e+05 M^-1 s^-1, concentration(NADP+) 0.00025 M